L-methionine biosynthesis via salvage pathway in Pseudomonas putida (strain GB-1)

Class: Amino-acid biosynthesis

Sub-pathway: L-methionine from S-methyl-5-thio-alpha-D-ribose 1-phosphate
Step 1 of 6: Methylthioribose-1-phosphate isomerase, gene mtnA (PputGB1_1357), UniProt B0KTX5, EC 5.3.1.23
  5-(methylsulfanyl)-alpha-D-ribose 1-phosphate = 5-(methylsulfanyl)-D-ribulose 1-phosphate [RHEA:19989]
  Function: Catalyzes the interconversion of methylthioribose-1-phosphate (MTR-1-P) into methylthioribulose-1-phosphate (MTRu-1-P).
  Evidence for the pathway: by sequence model
